Relations of Homo sapiens TMEM209 in Comparative Toxicogenomics Database, through Pathway Commons
Pathway Commons computed the links between genes from records about chemicals. Many just mean that two genes share a chemical or a treatment in the cited papers.

TMEM209 has its expression controlled by NOG [PMID 27188386].
TMEM209 is affected by 17beta-estradiol [PMID 22574217]; 2,3,7,8-tetrachlorodibenzodioxine [PMID 17101203, 21570461, 22298810, 22574217]; FR900359 [PMID 37730182]; acrolein [PMID 32699268]; all-trans-retinoic acid [PMID 33167477]; alpha-pinene [PMID 32699268]; benzo[a]pyrene [PMID 27901495]; cadmium atom [PMID 35301059]; caffeine [PMID 35688186]; cyclosporin A [PMID 20106945]; dicrotophos [PMID 28302478]; dorsomorphin [PMID 27188386]; methyl methanesulfonate [PMID 23649840]; ozone [PMID 32699268, 35430440]; paracetamol [PMID 21420995, 22230336]; phenylmercury acetate [PMID 26272509, 27188386]; sunitinib [PMID 31533062]; testosterone [PMID 33359661]; thapsigargin [PMID 29453283]; trichostatin A [PMID 26272509, 27188386]; tunicamycin [PMID 29453283]; valproic acid [PMID 29154799]; volatile organic compound [PMID 32699268].